SWC7 (SGD:S000004377)
GO-CAM causal activity model. Organism: Saccharomyces cerevisiae S288C.

Annotated activities:
- SWC7 acts in chromatin remodeling [physical interaction: PMID 14690608]
- SWC7 has no recorded molecular function [no data found: GO_REF:0000015]
Other statements:
- SWC7 (located in nucleus) [high throughput direct assay: PMID 14562095]
- SWC7 (part of Swr1 complex) [direct assay: PMID 14690608]